# glycine betaine/proline transport system permease protein
KEGG ortholog K02001
Symbol: proW

[Pathways]
- ABC transporters (map02010)

[Functional classification]
- KEGG Orthology (KO) > Brite Hierarchies > Protein families: signaling and cellular processes > Transporters
- Transporters > ABC transporters, prokaryotic type > Mineral and organic ion transporters > Glycine betaine/proline transporter

[Genes in model organisms]
- Escherichia coli K-12 MG1655: proW
- Bacillus subtilis subsp. subtilis 168: opuAB
- Pseudomonas aeruginosa PAO1: PA5095, PA5377

[Cross-references]
- COG: COG4176
- TC: 3.A.1.12

[References]
- Kempf B and Bremer E. OpuA, an osmotically regulated binding protein-dependent transport system for the osmoprotectant glycine betaine in Bacillus subtilis. J Biol Chem 270:16701-13 (1995) PMID:7622480
- Stirling DA et al. Molecular characterization of the proU loci of Salmonella typhimurium and Escherichia coli encoding osmoregulated glycine betaine transport systems. Mol Microbiol 3:1025-38 (1989) PMID:2691838
- Gowrishankar J. Nucleotide sequence of the osmoregulatory proU operon of Escherichia coli. J Bacteriol 171:1923-31 (1989) PMID:2649479
- Ko R and Smith LT. Identification of an ATP-driven, osmoregulated glycine betaine transport system in Listeria monocytogenes. Appl Environ Microbiol 65:4040-8 (1999) doi:10.1128/AEM.65.9.4040-4048.1999
